Automatic matches of the figure's words to Homo sapiens gene names (unchecked): IQGAP1, CDC42, ARHGEF9

Caption: In eukaryotic cells, LAI-1 (directly or indirectly) inhibits or prevents the activation of the Cdc42-specific GEF ARHGEF9, which in turn prevents the IQGAP1-dependent activation of Cdc42. The host cell might detect extracellular and/or intracellular LAI-1.
Paper: Inter-kingdom Signaling by the Legionella Quorum Sensing Molecule LAI-1 Modulates Cell Migration through an IQGAP1-Cdc42-ARHGEF9-Dependent Pathway. Sylvia Simon, et al. PLoS Pathog. 2015 Dec;11(12):e1005307. PMC4669118, Fig 9
Pathway figure: Inter-kingdom Signaling by the Legionella Quorum Sensing Molecule LAI-1 Modulates Cell Migration through an IQGAP1-Cdc42-ARHGEF9-Dependent Pathway
